Pathway: L-tryptophan degradation via pyruvate pathway
Organism: Escherichia coli (strain K12)

Class: Amino-acid degradation

Sub-pathway: indole and pyruvate from L-tryptophan
Step 1 of 1: Tryptophanase, gene tnaA (b3708), UniProt P0A853, EC 4.1.99.1
  L-tryptophan + H2O = indole + pyruvate + NH4(+) [RHEA:19553]
  Cofactors: pyridoxal 5'-phosphate
  Location: Cytoplasm
